Organism: Mus musculus
Source: miRTarBase
Content: experimentally tested microRNA to target interactions; genes are those of the organism named

Repressed targets with strong evidence (1):
- Myb (Myb proto-oncogene, transcription factor): qRT-PCR, luciferasereporterassay, westernblotting; PMID 31570789, 32490599, 22124110

Weak evidence from HITS-CLIP聽, PMID 24038734 (1):
Dis3

microRNA: hsa-miR-150-5p
